geraniol and nerol degradation

6 reactions in ModelSEED biochemistry, ordered through shared intermediates.

1. geraniol dehydrogenase (rxn19092): NAD + Geraniol <=> NADH + H+ + Geranial. EC 1.1.1.347; dG'0 6.9 +/- 0.3 kcal/mol (eQuilibrator)
2. R08086 (rxn07875): H2O + NAD + Geranial => NADH + 2 H+ + Geranic acid. EC 1.2.1.-, 1.2.1.86; dG'0 -8.6 +/- 0.4 kcal/mol (eQuilibrator)
3. nerol dehydrogenase (rxn22279): NAD + Nerol <=> NADH + H+ + Neral. dG'0 6.9 +/- 0.3 kcal/mol (eQuilibrator)
4. R08099 (rxn07888): Neral <=> Geranial. dG'0 0.0 +/- 0.0 kcal/mol (eQuilibrator)
5. geranal lyase (rxn22280): H2O + Geranial <=> Acetaldehyde + Sulcatone. dG'0 0.3 +/- 0.6 kcal/mol (eQuilibrator)
6. neral lyase (rxn22281): H2O + Neral <=> Acetaldehyde + Sulcatone. dG'0 0.3 +/- 0.6 kcal/mol (eQuilibrator)

Classes: Terpenoid Degradation; Secondary Metabolite Degradation; Degradation/Utilization/Assimilation